indole-3-acetate activation II

Organisms with evidence: Zea mays
Source: MetaCyc

Reaction steps:
1. 5-O-(indol-3-ylacetyl-myo-inositol) D-galactoside + H2O => 1D-1-O-(indol-3-yl)acetyl-myo-inositol + D-galactopyranose (EC 3.2.1.-; RXN-3167)
   no enzyme is linked to this step in the database
2. 1D-1-O-(indol-3-yl)acetyl-myo-inositol + H2O => (indol-3-yl)acetate + myo-inositol + H+ (EC 3.1.1.-; RXN-3166)
   enzyme: indole-3-acetyl-myo-inositol hydrolase, gene not recorded
3. 6-O-(indol-3-ylacetyl)-β-D-glucose + H2O => (indol-3-yl)acetate + D-glucopyranose + H+ (EC 3.1.1.-; RXN-3163)
   enzyme: indole-3-acetyl-β-6-D-glucose hydrolase, gene not recorded (protein 6-O-IAGlu hydrolase)
4. 4-O-(indol-3-ylacetyl)-β-D-glucose + H2O => (indol-3-yl)acetate + D-glucopyranose + H+ (EC 3.1.1.-; RXN-3164)
   enzyme: indole-3-acetyl-β-4-D-glucose hydrolase, gene not recorded (protein 6-O-IAGlu hydrolase)
5. 1-O-(indol-3-ylacetyl)-β-D-glucose + H2O => (indol-3-yl)acetate + D-glucopyranose + H+ (EC 3.1.1.-; RXN-3165)
   enzyme: indole-3-acetyl-β-1-D-glucose hydrolase, gene not recorded (protein 1-O-IAGlu hydrolase)

Identifier: PWY-1921
Synonyms: IAA biosynthesis from glucosylated derivatives; IAA activation II; indole-3-acetic acid activation II
Pathway class: Metabolite Activation
Expected taxonomic range: Viridiplantae
Expected taxonomic range: Viridiplantae
References: PMID 11538236, 11539037, 11539040, 11537480, 15749753

Summary:
The phytohormone family of auxins regulates many plant biological processes including cell division, elongation, differentiation, root initiation, tropic responses, flowering, fruit ripening, and senescence [PMID 15749753]. Indole-3-acetic acid (IAA) is the most abundant natural plant auxin.

In addition to de novo synthesis, IAA can be released from its conjugates. In maize, hydrolysis of IAA ester conjugates provides the major source of free IAA during seed germination and early seedling growth. IAA-myo-inositol-galactose is hydrolyzed to IAA-myo-inositol at the seed scutellum. IAA-myo-inositol can be hydrolyzed to IAA within the seed or transported to shoots where it is hydrolyzed to free IAA. Hydrolysis of IAA-glucose esters including indole-3-acetyl-β-1-D-glucose and its isomers has also been detected in endosperm.
